Methylglyoxal synthase (mgsA, b0963, UniProt P0A731); also called MGS

Organism: Escherichia coli K-12 MG1655
EC: 4.2.3.3
Location: Cytoplasm
General function: Involved in methylglyoxal synthase activity
Specific function: Glycerone phosphate = methylglyoxal + phosphate

Metabolites:
Dihydroxyacetone phosphate; Inorganic phosphate; Phosphate; Pyruvaldehyde

Gene Ontology:
Function: carbon-oxygen lyase activity; carbon-oxygen lyase activity, acting on phosphates; catalytic activity; lyase activity; methylglyoxal synthase activity
Process: cellular aldehyde metabolic process; cellular metabolic process; metabolic process; methylglyoxal biosynthetic process; methylglyoxal metabolic process

References:
PMID 9278503, PMID 7984428, PMID 16738553, PMID 8905232, PMID 9665712, PMID 10368300, PMID 10715115, PMID 9489667, PMID 2542273